L-leucine biosynthesis in Prochlorococcus marinus (strain MIT 9303)

Class: Amino-acid biosynthesis

Sub-pathway: L-leucine from 3-methyl-2-oxobutanoate
Step 1 of 4: 2-isopropylmalate synthase, gene leuA (P9303_09181), UniProt A2C859, EC 2.3.3.13
  3-methyl-2-oxobutanoate + acetyl-CoA + H2O = (2S)-2-isopropylmalate + CoA + H(+) [RHEA:21524]
  Cofactors: Mn(2+)
  Location: Cytoplasm
  Function: Catalyzes the condensation of the acetyl group of acetyl-CoA with 3-methyl-2-oxobutanoate (2-ketoisovalerate) to form 3-carboxy-3-hydroxy-4-methylpentanoate (2-isopropylmalate).
  Evidence for the pathway: by sequence model
Step 2 of 4: 3-isopropylmalate dehydratase large subunit, gene leuC (P9303_24691), UniProt A2CCJ0, EC 4.2.1.33
  (2R,3S)-3-isopropylmalate = (2S)-2-isopropylmalate [RHEA:32287]
  Cofactors: [4Fe-4S] cluster
  Function: Catalyzes the isomerization between 2-isopropylmalate and 3-isopropylmalate, via the formation of 2-isopropylmaleate.
  Evidence for the pathway: by sequence model
